S-SAMP-SAP-E1-L-cysteine (cpd36743) in ModelSEED biochemistry

formula C5H9N2O2R3S, charge 2; SMILES *[NH2+]CC(=O)SC[C@H]([NH2+]*)C(*)=O

Synonyms: a [SAMP-activating E1 enzyme]-S-SAMP-L-cysteine; a [SAMP-activating enzyme E1]-S-SAMP-L-cysteine; an S-[SAMP]-[E1 SAMP-activating enzyme]-L-cysteine; an [E1 SAMP-activating enzyme]-S-SAMP-L-cysteine

MetaCyc S-SAMP-SAP-E1-L-cysteine

Formed in:
- ATP + L-Cysteine-Desulfurases + N-Alkylglycine <=> PPi + AMP + S-SAMP-SAP-E1-L-cysteine (rxn41451, EC 6.2.1.55)
- L-Cysteine-Desulfurases + SAMP-C-Terminal-adenylate <=> AMP + H+ + S-SAMP-SAP-E1-L-cysteine (rxn44545)
Consumed in:
- Protein-L-lysine + S-SAMP-SAP-E1-L-cysteine <=> H+ + L-Cysteine-Desulfurases + PROTEIN-N-UBIQUITYL-LYSINE (rxn47606)